A logical model

Compartments: cytosol

Species
- VLA4_H: symbol S_1; initial 0; levels 0-1. Very late antigen-4 (VLA-4, an integrin dimer composed of alpha 4 and beta 1 subunits) Name: Integrin alpha-4/Integrin beta-1 Gene Name: ITGA4/ITGB1 UNIPROT ID: P13612/P05556 Gene ID: 3676/3688
- GCSF: symbol S_2; initial 0; levels 0-1. Name: Granulocyte-colony stimulating factor Gene Name: CSF3 UNIPROT ID: P09919 Gene ID: 1440
- TLR_M: symbol S_3; initial 0; levels 0-1. Name: Toll-like receptor 4 Gene Name: TLR4 UNIPROT ID: O00206 Gene ID: 7099
- ROS_H: symbol S_4; initial 0; levels 0-1. Name: Reactive oxygen species product of cellular metabolism
- IL1: symbol S_5; initial 0; levels 0-1. Name: Interleukin-1 (alpha and beta forms) Gene Name: IL1A/IL1B UniProt ID: P01583/P01584 Gene ID: 3552/3553
- CXCR4_H: symbol S_6; initial 0; levels 0-1. Name: C-X-C chemokine receptor type 4 Gene Name: CXCR4 UNIPROT ID: P61073 Gene ID: 7852
- VCAM1_M: symbol S_7; initial 0; levels 0-1. Name: Vascular cell adhesion molecule-1 Gene Name: VCAM1 UNIPROT ID: P19320 Gene ID: 7412
- CXCL12_M: symbol S_8; initial 0; levels 0-1. Name: Stromal-cell derived factor 1 Gene Name: CXCL12 UNIPROT ID: P48061 Gene ID: 6387
- GSK3B_H: symbol S_9; initial 0; levels 0-1. Name: Glycogen synthase kinase 3B Gene Name: GSK3B UNIPROT ID: P49841 Gene ID: 2932
- ERK_M: symbol S_10; initial 0; levels 0-1. Name: Extracellular signal-regulated kinase Gene Name: MAPK1 UNIPROT ID: P28482 Gene ID: 5594
- lTLR: symbol S_11; initial 0; levels 0-1. Name: Lipopolysaccharide, O-antigen synthesized by Gram-negative bacteria
- ERK_H: symbol S_12; initial 0; levels 0-1. Name: Extracellular signal-regulated kinase Gene Name: MAPK1 UNIPROT ID: P28482 Gene ID: 5594
- TLR_H: symbol S_13; initial 0; levels 0-1. Name: Toll-like receptor 4 Gene Name: TLR4 UNIPROT ID: O00206 Gene ID: 7099
- Bcatenin_H: symbol S_14; initial 0; levels 0-1. Name: B-catenin Gene Name: CTNNB1 UNIPROT ID: P35222 Gene ID: 1499
- NfkB_H: symbol S_15; initial 0; levels 0-1. Name: Necrosis factor-kB Gene Name: NFKB1 UNIPROT ID: P19838 Gene ID: 4790
- PI3KAkt_H: symbol S_16; initial 0; levels 0-1. Phosphorylation cascade PI3K -> PIP3 -> Akt Name: PI3-kinase subunit beta/Protein kinase B Gene Name: PIK3CB/AKT1 UNIPROT ID: P42338/P31749 Gene ID: 5291/207
- Gfi1_H: symbol S_17; initial 0; levels 0-1. Name: Growth factor indeptendent 1 Gene Name: GFI1 UNIPROT ID: Q99684 Gene ID: 2672
- FoxO3a_M: symbol S_18; initial 0; levels 0-1. Gene: Forkhead box O3 Gene Name: FOXO3 UNIPROT ID: O43524 Gene ID: 2309
- CXCR7_H: symbol S_19; initial 0; levels 0-1. Name: C-X-C chemokine receptor type 7 Gene Name: ACKR3 UNIPROT ID: P25106 Gene ID: 57007
- FoxO3a_H: symbol S_20; initial 0; levels 0-1. Gene: Forkhead box O3 Gene Name: FOXO3 UNIPROT ID: O43524 Gene ID: 2309
- ROS_M: symbol S_21; initial 0; levels 0-1. Name: Reactive oxygen species product of cellular metabolism
- Bcatenin_M: symbol S_22; initial 0; levels 0-1. Name: B-catenin Gene Name: CTNNB1 UNIPROT ID: P35222 Gene ID: 1499
- PI3KAkt_M: symbol S_23; initial 0; levels 0-1. Phosphorylation cascade PI3K -> PIP3 -> Akt Name: PI3-kinase subunit beta/Protein kinase B Gene Name: PIK3CB/AKT1 UNIPROT ID: P42338/P31749 Gene ID: 5291/207
- GSK3B_M: symbol S_24; initial 0; levels 0-1. Name: Glycogen synthase kinase 3B Gene Name: GSK3B UNIPROT ID: P49841 Gene ID: 2932
- NfkB_M: symbol S_25; initial 0; levels 0-1. Name: Necrosis factor-kB Gene Name: NFKB1 UNIPROT ID: P19838 Gene ID: 4790
- Cx43_M: symbol S_26; initial 0; levels 0-1. Name: Connexin 43 Gene ID: 2697 Gene Name: GJA1 UNIPROT ID: P17302

Logical rules
- VLA4_H: level 1 if S_7 = 1 and S_6 = 1; otherwise 0
   inputs: CXCR4_H (activates), VCAM1_M (activates)
   VCAM1_M activates VLA4_H in conjunction with CXCR4_H.
- GCSF: level 1 if S_5 = 1; otherwise 0
   inputs: IL1 (activates)
   IL1 is a positive regulator for GCSF.
- TLR_M: level 1 if S_11 = 1; otherwise 0
   inputs: lTLR (activates)
   TLR_M is activated by ITLR.
- ROS_H: level 1 if S_5 = 1 and S_13 = 1 and not (S_20 = 1); otherwise 0
   inputs: FoxO3a_H (inhibits), TLR_H (activates), IL1 (activates)
   IL1 activates ROS_H in conjunction with TLR_H. FoxO3a_H is a negative regulator of ROS_H which expresses dominance over IL1.
- IL1: level 1 if S_21 = 1 and not (S_23 = 1) or S_25 = 1 and not (S_23 = 1) or S_15 = 1 and not (S_16 = 1) or S_4 = 1 and not (S_16 = 1); otherwise 0
   inputs: NfkB_H (activates), NfkB_M (activates), ROS_M (activates), PI3KAkt_H (inhibits), PI3KAkt_M (inhibits), ROS_H (activates)
   ROS_M, NfkB_M, ROS_H, and NfkB_H all activate IL1. PI3KAkt_M is a negative regulator of IL1 which expresses dominance over NfkB_M and ROS_M. PI3KAkt_H is a negative regulator of IL1 which expresses dominance over NfkB_H and ROS_H.
- CXCR4_H: level 1 if S_8 = 1 and not (S_19 = 1 or S_17 = 1 or S_2 = 1); otherwise 0
   inputs: GCSF (inhibits), CXCR7_H (inhibits), CXCL12_M (activates), Gfi1_H (inhibits)
   CXCL12_M activates CXCR7_H. Gfi1_H, GCSF, and CXCR7_H all inhibit CXCR4_H and express dominance over CXCL12_M.
- VCAM1_M: level 1 if S_25 = 1 or S_23 = 1 or not (S_25 = 1 or S_22 = 1 or S_23 = 1); otherwise 0
   inputs: NfkB_M (activates), Bcatenin_M (inhibits), PI3KAkt_M (activates)
   NfkB_M and PI3KAkt_M activate VCAM1_M. Bcatenin_M inhibits VCAM1_M.
- CXCL12_M: level 1 if S_26 = 1 and not (S_22 = 1 or S_2 = 1 or S_25 = 1); otherwise 0
   inputs: NfkB_M (inhibits), GCSF (inhibits), Cx43_M (activates), Bcatenin_M (inhibits)
   Cx43_M activates CXCL12_M. NfkB_M, GCSF, and Bcatenin_M are all negative regulators of CXCL12_M which express dominance over Cx43_M.
- GSK3B_H: level 1 if not (S_16 = 1); otherwise 0
   inputs: PI3KAkt_H (inhibits)
   PI3KAkt_H inhibits GSK3B_H.
- ERK_M: level 1 if S_21 = 1 or S_2 = 1 or S_3 = 1; otherwise 0
   inputs: GCSF (activates), ROS_M (activates), TLR_M (activates)
   TLR_M, ROS_M, and GCSF activate ERK_M.
- ERK_H: level 1 if S_19 = 1 and not (S_9 = 1 or S_20 = 1) or S_6 = 1 and S_16 = 1 and not (S_9 = 1 or S_20 = 1) or S_1 = 1 and not (S_9 = 1 or S_20 = 1) or S_2 = 1 and not (S_9 = 1 or S_20 = 1) or S_17 = 1 and not (S_9 = 1 or S_20 = 1) or S_4 = 1 and not (S_9 = 1 or S_20 = 1); otherwise 0
   inputs: VLA4_H (activates), CXCR4_H (activates), FoxO3a_H (inhibits), GCSF (activates), CXCR7_H (activates), PI3KAkt_H (activates), ROS_H (activates), GSK3B_H (inhibits), Gfi1_H (activates)
   VLA4_H, ROS_H, Gfi1_H, GCSF, and CXCR7_H activate ERK_H. CXCR4_H activates ERK_H in conjunction with PI3KAkt_H. GSK3B_H and FoxO3a_H inhibit ERK_H and express dominance over VLA4_H, ROS_H, Gfi1_H, GCSF, CXCR7_H, and CXCR4_H.
- TLR_H: level 1 if S_11 = 1; otherwise 0
   inputs: lTLR (activates)
   TLR_H is activated by ITLR.
- Bcatenin_H: level 1 if not (S_9 = 1); otherwise 0
   inputs: GSK3B_H (inhibits)
   GSK3B_H inhibits Bcatenin_H.
- NfkB_H: level 1 if S_4 = 1 and not (S_20 = 1) or S_13 = 1 and not (S_20 = 1) or S_5 = 1 and S_16 = 1 and not (S_20 = 1); otherwise 0
   inputs: FoxO3a_H (inhibits), TLR_H (activates), PI3KAkt_H (activates), ROS_H (activates), IL1 (activates)
   ROS_H and TLR_H activate NfkB_H. IL1 activates NfkB_H in conjunction with PI3KAkt_H. FoxO3a_H inhibits NfkB_H and expresses dominance over IL1, ROS_H, and TLR_H.
- PI3KAkt_H: level 1 if S_1 = 1 and not (S_20 = 1) or S_4 = 1 and not (S_20 = 1) or S_6 = 1 and S_19 = 1 and not (S_20 = 1) or S_13 = 1 and not (S_20 = 1) or S_2 = 1 and not (S_20 = 1); otherwise 0
   inputs: VLA4_H (activates), CXCR4_H (activates), FoxO3a_H (inhibits), GCSF (activates), CXCR7_H (activates), TLR_H (activates), ROS_H (activates)
   VLA4_H, TLR_H, ROS_H and GCSF are positive regulators of PI3KAkt_H. CXCR4_H activates PI3KAkt_H in conjunction with CXCR7_H. FoxO3a_H inhibits PI3KAkt_H and expresses dominance over VLA4_H, TLR_H, ROS_H, GCSF, and CXCR4_H.
- Gfi1_H: level 1 if S_13 = 1 and not (S_17 = 1) or S_2 = 1 and not (S_17 = 1); otherwise 0
   inputs: GCSF (activates), TLR_H (activates), Gfi1_H (inhibits)
   TLR_H and GCSF activate Gfil_H. Gfi1_H inhibits itself and expresses dominance over TLR_H and GCSF.
- FoxO3a_M: level 1 if S_22 = 1 and not (S_10 = 1 or S_23 = 1) or S_21 = 1 and not (S_10 = 1 or S_23 = 1); otherwise 0
   inputs: ROS_M (activates), ERK_M (inhibits), Bcatenin_M (activates), PI3KAkt_M (inhibits)
   Bcatenin_M and ROS_M activate FoxO3a_M. PI3KAkt_M and ERK_M are negative regulators of FoxO3a_M which are dominant over ROS_M and Bcatenin_M.
- CXCR7_H: level 1 if S_8 = 1 and S_15 = 1; otherwise 0
   inputs: NfkB_H (activates), CXCL12_M (activates)
   CXCL12_M and NfkB_H both activate CXCR7_H.
- FoxO3a_H: level 1 if S_14 = 1 and not (S_16 = 1 or S_12 = 1) or S_4 = 1 and not (S_16 = 1 or S_12 = 1); otherwise 0
   inputs: Bcatenin_H (activates), ERK_H (inhibits), PI3KAkt_H (inhibits), ROS_H (activates)
   FoxO3a_H is activated by ROS_H and Bcatenin_H. ERK_H and PI3KAkt_H inhibit FoxO3a_H and express dominance over ROS_H and Bcatenin_H.
- ROS_M: level 1 if S_5 = 1 and S_3 = 1 and not (S_18 = 1); otherwise 0
   inputs: FoxO3a_M (inhibits), TLR_M (activates), IL1 (activates)
   TLR_M and IL1 are positive regulators of ROS_M. FoxO3a_M inhibits ROS_M and expresses dominance over IL1 and TLR_M.
- Bcatenin_M: level 1 if not (S_24 = 1 or S_18 = 1 or S_25 = 1); otherwise 0
   inputs: FoxO3a_M (inhibits), NfkB_M (inhibits), GSK3B_M (inhibits)
   NfkB_M, GSK3B_M, and FoxO3a_M all inhibit Bcatenin_M.
- PI3KAkt_M: level 1 if S_3 = 1 or S_21 = 1 or S_2 = 1; otherwise 0
   inputs: GCSF (activates), ROS_M (activates), TLR_M (activates)
   GCSF, ROS_M, and TLR_M are all positive regulators of PI3KAkt_M.
- GSK3B_M: level 1 if not (S_23 = 1); otherwise 0
   inputs: PI3KAkt_M (inhibits)
   PI3KAkt_M inhibits GSK3B_M.
- NfkB_M: level 1 if S_5 = 1 and S_23 = 1 or S_21 = 1 and S_10 = 1 or S_3 = 1; otherwise 0
   inputs: ROS_M (activates), ERK_M (activates), TLR_M (activates), PI3KAkt_M (activates), IL1 (activates)
   TLR_M activates NfkB_M. ROS_M activates NfkB_M in conjunction with ERK_M. IL1 activates NfkB_M in conjunction with PI3KAkt_M.

This is Pro-inflammatory Tumor Microenvironment in Acute Lymphoblastic Leukemia (SBML model, repository sybila/biodivine-boolean-models).

Publication: PMID 27594840

Lineage fate decisions of hematopoietic cells depend on intrinsic factors and extrinsic signals provided by the bone marrow microenvironment, where they reside. Abnormalities in composition and function of hematopoietic niches have been proposed as key contributors of acute lymphoblastic leukemia (ALL) progression. Our previous experimental findings strongly suggest that pro-inflammatory cues contribute to mesenchymal niche abnormalities that result in maintenance of ALL precursor cells at the expense of normal hematopoiesis. Here, we propose a molecular regulatory network interconnecting the major communication pathways between hematopoietic stem and progenitor cells (HSPCs) and mesenchymal stromal cells (MSCs) within the BM. Dynamical analysis of the network as a Boolean model reveals two stationary states that can be interpreted as the intercellular contact status. Furthermore, simulations describe the molecular patterns observed during experimental proliferation and activation. Importantly, our model predicts instability in the CXCR4/CXCL12 and VLA4/VCAM1 interactions following microenvironmental perturbation due by temporal signaling from Toll like receptors (TLRs) ligation. Therefore, aberrant expression of NF-κB induced by intrinsic or extrinsic factors may contribute to create a tumor microenvironment where a negative feedback loop inhibiting CXCR4/CXCL12 and VLA4/VCAM1 cellular communication axes allows for the maintenance of malignant cells.